Organism: Vaccinia virus (strain Copenhagen) (VACV)

Member: 3 beta-hydroxysteroid dehydrogenase/Delta 5-->4-isomerase, gene OPG174, UniProt P21097, EC 1.1.1.145, 5.3.3.1
  a 3beta-hydroxy-Delta(5)-steroid + NAD(+) = a 3-oxo-Delta(5)-steroid + NADH + H(+) [RHEA:24076]
  a 3-oxo-Delta(5)-steroid = a 3-oxo-Delta(4)-steroid [RHEA:14709]
  Evidence for the pathway: by similarity

Pathway: steroid biosynthesis (lipid metabolism) in Vaccinia virus (strain Copenhagen) (VACV).
